Myo-inositol biosynthesis in Corynebacterium glutamicum (strain ATCC 13032 / DSM 20300 / JCM 1318 / BCRC 11384 / CCUG 27702 / LMG 3730 / NBRC 12168 / NCIMB 10025 / NRRL B-2784 / 534)

Class: Polyol metabolism

Sub-pathway: myo-inositol from D-glucose 6-phosphate
Step 1 of 2: Inositol-3-phosphate synthase, gene ino-1 (Cgl2996), UniProt Q8NLE6, EC 5.5.1.4
  D-glucose 6-phosphate = 1D-myo-inositol 3-phosphate [RHEA:10716] PMID:30270521
  Cofactors: NAD(+)
  Function: Key enzyme in myo-inositol biosynthesis pathway that catalyzes the conversion of glucose 6-phosphate to 1D-myo-inositol 3-phosphate in a NAD-dependent manner (PubMed:30270521). Plays a key role in oxidative stress resistance as its product is the precursor of the protective antioxidant mycothiol (MSH or AcCys-GlcN-Ins) (PubMed:30270521).
  Evidence for the pathway: curator inference
